Text mining of the figure suggests these Homo sapiens genes: CDC42, RAC1, LRRK2, MTOR, BAX

Caption: Molecular interactions between LRRK2, aSyn and p38 MAPK in the regulation of apoptosis and autophagy. Apoptosis and autophagy are the main cellular processes modulated by p38 MAPK. Upstream regulation appears similar, with membrane receptor stimulation coupling to Rho/Ras signaling, activation of MKKs and of p38. In the apoptotic pathway, p38 mainly targets p53 that, when phosphorylated, translocates to the nucleus and promotes gene transcription of the apoptosis mediators Bax and Puma. On the other hand, p38 could also modulate ALP with consequences on protein aggregate degradation (aSyn, Tau). LRRK2 and aSyn probably intervene in this pathway redirecting to one side or the other, depending on the stimuli. LRRK2 can phosphorylate MKKs and/or p38 directly, while aSyn might affect p38 activation through different mechanisms. The initial stages of the cascade, i.e. the specific GTPase (sub)family, could participate as director of the cellular pathway to be activated down the line
Paper: A new hypothesis for Parkinson’s disease pathogenesis: GTPase-p38 MAPK signaling and autophagy as convergence points of etiology and genomics. Julia Obergasteiger, et al. Mol Neurodegener. 2018;13:40. PMC6090926, Fig. 1
Pathway figure: Molecular interactions between LRRK2, aSyn and p38 MAPK in the regulation of apoptosis and autophagy
